Copper
Telescopium telescopium, Comparative Toxicogenomics Database, MeSH D003300

Effects on cell and tissue processes:
- Copper results in decreased xenobiotic metabolic process, in Bodily Secretions (PMID 26034680)
- [Copper results in decreased xenobiotic metabolic process] which results in increased acetylation of 4-Aminobenzoic Acid, in Bodily Secretions (PMID 26034680)
